Purine nucleoside salvage in Dictyoglomus turgidum (strain DSM 6724 / Z-1310)

Class: Purine metabolism

Member: Probable 6-oxopurine nucleoside phosphorylase, gene Dtur_0928, UniProt B8E181, EC 2.4.2.1
  a purine D-ribonucleoside + phosphate = a purine nucleobase + alpha-D-ribose 1-phosphate [RHEA:19805]
  Function: Purine nucleoside phosphorylase which is highly specific for 6-oxopurine nucleosides. Cleaves guanosine or inosine to respective bases and sugar-1-phosphate molecules. Involved in purine salvage.
  Evidence for the pathway: by sequence model
